Adenosine
Danio rerio, Comparative Toxicogenomics Database, MeSH D000241

Effects on cell and tissue processes:
- [[chromic chloride results in increased abundance of Chromium] which affects purine nucleoside metabolic process] which results in decreased abundance of Adenosine, in Embryo, Nonmammalian (PMID 36727205)
- [[Potassium Dichromate results in increased abundance of Chromium] which affects purine nucleoside metabolic process] which results in decreased abundance of Adenosine, in Embryo, Nonmammalian (PMID 36727205)
